# TRH
Organism: Homo sapiens
Identifier: P20396
Protein name: Pro-thyrotropin-releasing hormone

Regulation collected from pathway and interaction resources:
Signalling regulators without a cited paper, each activates TRH: BDNF, VIP [Wang]
Signalling regulators without a cited paper, each inhibits TRH: CRH, INHBE, NPY, PYY [Wang]
THRB (Thyroid hormone receptor beta) induces transcription of TRH [ExTRI, GEREDB, PAZAR, TFactS; PMID 11306605, 12089358, 1480171, 16930836, 16936638, 8837332, 9312095, 9605924, 9827656, 11134186, 7565802, 9140079]
CREB1 (Cyclic AMP-responsive element-binding protein 1) induces transcription of TRH [DoRothEA-A, ExTRI, NTNU.Curated, PAZAR, RegNetwork, TRED, TRRUST, DoRothEA confidence A; PMID 11134186, 12113951, 18427988, 20136691, 9827656]
STAT3 (Signal transducer and activator of transcription 3) induces transcription of TRH [DoRothEA-A, ExTRI, NTNU.Curated, PAZAR, RegNetwork, TFactS, TRED, TRRUST, DoRothEA confidence A; PMID 11134186, 14764629, 14764630]
ESR1 (Estrogen receptor) induces transcription of TRH [DoRothEA-A, HTRI, HTRIdb, PAZAR, DoRothEA confidence A; PMID 20034404]
GATA2 (Endothelial transcription factor GATA-2) induces transcription of TRH [SIGNOR; PMID 33201916]
KLF4 (Krueppel-like factor 4) induces transcription of TRH [ExTRI, NTNU.Curated; PMID 21182892]
NR3C1 (Glucocorticoid receptor) represses transcription of TRH [ExTRI, NTNU.Curated; PMID 20136691]
Small molecules without a cited paper, each acts on TRH: 13342 [CancerDrugsDB]

Intercellular roles and location: ecm, extracellular, intracellular, ligand, secreted
SIGNOR pathways: Thyroid Hormone Metabolism